Organism: Acinetobacter baumannii (strain ATCC 17978 / DSM 105126 / CIP 53.77 / LMG 1025 / NCDC KC755 / 5377)

Sub-pathway: UMP from uracil
Step 1 of 1: Uracil phosphoribosyltransferase, gene upp (A1S_0765), UniProt A3M2R1, EC 2.4.2.9
  UMP + diphosphate = 5-phospho-alpha-D-ribose 1-diphosphate + uracil [RHEA:13017]
  Cofactors: Mg(2+)
  Regulation: Allosterically activated by GTP.
  Function: Catalyzes the conversion of uracil and 5-phospho-alpha-D-ribose 1-diphosphate (PRPP) to UMP and diphosphate.
  Evidence for the pathway: by sequence model

Pathway: UMP biosynthesis via salvage pathway (pyrimidine metabolism) in Acinetobacter baumannii (strain ATCC 17978 / DSM 105126 / CIP 53.77 / LMG 1025 / NCDC KC755 / 5377).
